Therapeutic strategies targeting TANs
Spatiotemporal dynamics of tumor-associated neutrophils: bridging the gap between cancer progression and immunotherapy. Xiangyuan Chu, et al. Mol Cancer. 2026;25(NA). PMC12918372, F3

Therapeutic strategies targeting TANs. This figure summarizes current therapeutic strategies aimed at modulating TANs in cancer. These approaches are categorized into four major modalities. Created in https://BioRender.com. (I) Preventing TANs Recruitment. This strategy aims to prevent the recruitment of pro-tumorigenic neutrophils (N2-TANs) by targeting key chemokine axes and associated signaling pathways. CXCR2 inhibitors (e.g., SB225002), CXCR4 antagonists (e.g., plerixafor), and IL-6/STAT3 pathway inhibitors (e.g., tocilizumab) have been shown to reduce TAN infiltration while concurrently enhancing CD8⁺ T cell recruitment. Inhibition of TGF-β signaling using receptor antagonists such as LY2109761 disrupts the TGF-β–CXCL1/3–CXCR2 axis, thereby limiting TAN-mediated immunosuppression. Additionally, blockade of the CCL2/CCR2 axis has demonstrated efficacy in suppressing metastatic dissemination. (II) Exploiting anti-tumor functions of TANs or reprogramming TANs. This approach promotes the polarization of neutrophils toward an anti-tumorigenic phenotype (N1-TANs) or enhances their intrinsic cytotoxic activity. Methotrexate-induced tumor cell–derived microparticles stimulate neutrophils to exert anti-tumor functions. β-glucan activates reactive oxygen species (ROS)–dependent cytotoxicity through the induction of interferon-β (IFN-β). CD177⁺ neutrophils have been shown to suppress inflammation and enhance anti-tumor immune responses. Furthermore, activation of the stimulator of interferon genes (STING) pathway augments neutrophil-mediated tumor cell killing. (III) Targeting pro-tumorigenic TAN subsets or signaling pathways. This strategy aims to eliminate pro-tumorigenic neutrophil subsets or disrupt key signaling pathways that sustain their function. Selective depletion of SiglecFhigh neutrophils has been shown to inhibit tumor progression. Inhibition of the PI3K/Akt signaling cascade impairs TAN generation and accumulation. Targeting arachidonate 5-lipoxygenase suppresses arachidonic acid synthesis and reduces metastatic potential. Additionally, blockade of vascular endothelial growth factor receptor 2 (VEGFR2) with neutralizing antibodies attenuates the pro-angiogenic activity of neutrophils. (IV) Targeting NETs.Targeting the formation or degradation of NETs represents a promising strategy to inhibit tumor progression. Inhibition of CCDC25 signaling or metabolic pathways such as glutamine and fatty acid synthesis attenuates NETs-mediated metastasis. Peptidylarginine deiminase 4 (PAD4) inhibitors (e.g., Cl-amidine) suppress NETs formation, while recombinant DNase I enzymatically degrades extracellular DNA scaffolds. Neutrophil elastase, a key mediator of NET-associated metastatic activity, has emerged as a compelling therapeutic target, with neutrophil elastase inhibitors showing potential for limiting NET-driven tumor dissemination

Automatic matches of the figure's words to Homo sapiens gene names (unchecked): CCL2, CCR2, CXCL1, CD177, CXCR4, CXCR2, CCDC25
